Arylsulfatase J (gene ARSJ, UniProt Q5FYB0, HMDBP07460, locus 4q26); also called ASJ

Organism: Homo sapiens
EC: 3.1.6.-
Location: Secreted (Potential)
General function: Inorganic ion transport and metabolism
Domains: Sulfatase (PF00884)

Associated metabolites:
Calcium

Gene Ontology:
Function: sulfuric ester hydrolase activity; hydrolase activity, acting on ester bonds; catalytic activity; hydrolase activity
Process: metabolic process

References:
PMID 15489334, PMID 12975309, PMID 16174644